Organism: Burkholderia orbicola (strain AU 1054)

Member: Cyclic pyranopterin monophosphate synthase, gene moaC (Bcen_2027), UniProt Q1BTX7, EC 4.6.1.17
  (8S)-3',8-cyclo-7,8-dihydroguanosine 5'-triphosphate = cyclic pyranopterin phosphate + diphosphate [RHEA:49580]
  Function: Catalyzes the conversion of (8S)-3',8-cyclo-7,8-dihydroguanosine 5'-triphosphate to cyclic pyranopterin monophosphate (cPMP).
  Evidence for the pathway: by sequence model

Pathway: molybdopterin biosynthesis (cofactor biosynthesis) in Burkholderia orbicola (strain AU 1054).
